# E3 ubiquitin-protein ligase LOG2
KEGG ortholog K27504
Symbol: LOG2
EC: 2.3.2.27

Functional classification:
- KEGG Orthology (KO) > Brite Hierarchies > Protein families: genetic information processing > Ubiquitin system
- Enzymes > 2. Transferases > 2.3  Acyltransferases > 2.3.2  Aminoacyltransferases > 2.3.2.27  RING-type E3 ubiquitin transferase
- Ubiquitin system > Ubiquitin ligases (E3) > Single Ring-finger type E3 > Other single Ring-finger type E3

Genes in model organisms:
- Arabidopsis thaliana (thale cress): LUL4, LOG2, LUL2, LUL1, LUL3
- Oryza sativa japonica (Japanese rice): 4332287, 4348266, 9266835

References:
- Pratelli R et al. The ubiquitin E3 ligase LOSS OF GDU2 is required for GLUTAMINE DUMPER1-induced amino acid secretion in Arabidopsis. Plant Physiol 158:1628-42 (2012) PMID:22291198
